Regulog: CblR - Thermococcales
Species: Thermococcales
Database: RegPrecise 3
Biological process: Cobalamin biosynthesis
Regulator type: Transcription factor
Genomes: Thermococcus kodakaraensis KOD1 (20 genes); Pyrococcus horikoshii OT3 (18 genes); Pyrococcus furiosus DSM 3638 (22 genes); Pyrococcus abyssi GE5 (16 genes); Thermococcus onnurineus NA1 (22 genes); Thermococcus gammatolerans EJ3 (26 genes); Thermococcus sibiricus MM 739 (8 genes)
Most common sites: TTGGACAAAATATCCAA, TTGGATAATTTCTCCAG, CTGGACAAAATATCCAA, ATGGATAAAAACTCCAT, TTGGATAAATTATCCAG, TTGGATATTTAATCCAA

Regulated gene orthologs, most conserved first:
- mutB_C (B12 binding domain of Methylmalonyl-CoA mutase (EC 5.4.99.2)): 7 of 7 genomes (TK0328, PH0275, PF1946, PAB2187, TON_1076, TGAM_1931, TSIB_1402)
- mutB_N (Methylmalonyl-CoA mutase (EC 5.4.99.2), alpha subunit, N-terminal): 7 of 7 genomes (TK1149, PH1306, PF1477, PAB1800, TON_1110, TGAM_1685, TSIB_0812)
- btuC (Vitamin B12 ABC transporter, permease component BtuC): 7 of 7 genomes (TK2209, PH0790, PF0503, PAB1535, TON_1424, TGAM_2054, TSIB_1460)
- btuD (Vitamin B12 ABC transporter, ATPase component BtuD): 7 of 7 genomes (TK2208, PH0791, PF0502, PAB1536, TON_1425, TGAM_2053, TSIB_1459)
- btuF (Vitamin B12 ABC transporter, B12-binding component BtuF): 7 of 7 genomes (TK0865, PH1659, PF1774, PAB0349, TON_0546, TGAM_0480, TSIB_1577)
- meaB (GTP-dependent assembly of methylmalonyl-CoA mutase): 7 of 7 genomes (TK0329, PH0274, PF1947, PAB2398, TON_1075, TGAM_1930, TSIB_1401)
- mceE (Methylmalonyl-CoA epimerase (EC 5.1.99.1)): 7 of 7 genomes (TK0330, PH0272, PF1948, PAB2438, TON_1074, TGAM_1929, TSIB_1400)
- cobZ (Predicted alpha-ribazole-5'-phosphate phosphatase CobZ (EC 3.1.3.73)): 6 of 7 genomes (TK0858, PH0374, PF0294, PAB2319, TON_0683, TGAM_0539)
- cobS (Cobalamin-5-phosphate synthase): 6 of 7 genomes (TK0857, PH0373, PF0836, PAB2320, TON_0684, TGAM_0538)
- nrdD (Ribonucleotide reductase of class III (anaerobic), large subunit (EC 1.17.4.2)): 6 of 7 genomes (TK2298, PH0021, PF1971, PAB2337, TON_1870, TGAM_0161)
- nrdG (Ribonucleotide reductase of class III (anaerobic), activating protein (EC 1.97.1.4)): 6 of 7 genomes (TK2299, PH0020, PF1972, PAB2338, TON_1871, TGAM_0160)
- cobT (Nicotinate-nucleotide--dimethylbenzimidazole phosphoribosyltransferase (EC 2.4.2.21)): 6 of 7 genomes (TK0853, PH0034, PF0303, PAB2326, TON_0688, TGAM_0534)
- sucD (Archaeal succinyl-CoA ligase [ADP-forming] alpha chain (EC 6.2.1.5)): 6 of 7 genomes (TK1880, PH1928, PF0233, PAB1230, TON_1665, TGAM_0218)
- cbiB (Adenosylcobinamide-phosphate synthase): 5 of 7 genomes (PH0376, PF0296, PAB0025, TON_0679, TGAM_0544)
- cobD (L-threonine 3-O-phosphate decarboxylase (EC 4.1.1.81)): 5 of 7 genomes (PH0377, PF0293, PAB0026, TON_0678, TGAM_0545)
- nrdJ (Ribonucleotide reductase of class II (coenzyme B12-dependent) (EC 1.17.4.1) @ intein-containing): 4 of 7 genomes (TK1736, TON_1816, TGAM_0422, TSIB_1142)
- btuR (Cob(I)alamin adenosyltransferase (EC 2.5.1.17)): 3 of 7 genomes (TK2130, TON_1529, TGAM_0096)
- cobY (Adenosylcobinamide-phosphate guanylyltransferase CobY (EC 2.7.7.62)): 3 of 7 genomes (TK0856, PH0372, PF0840)
- cbiP (Cobyrinic acid ac-diamide synthase): 2 of 7 genomes (TON_0687, TGAM_0535)
- TGAM_0543 (Uracil-DNA glycosylase superfamily protein): 2 of 7 genomes (TON_0680, TGAM_0543)
- mmdA (Methylmalonyl-CoA decarboxylase, alpha chain (EC 4.1.1.41)): 1 of 7 genomes (TGAM_2026)
- mmdD (Methylmalonyl-CoA decarboxylase, gamma chain (EC 4.1.1.41)): 1 of 7 genomes (TGAM_2027)
- mmdC (Biotin carboxyl carrier protein of methylmalonyl-CoA decarboxylase): 1 of 7 genomes (TGAM_2028)
- mmdB (Methylmalonyl-CoA decarboxylase, beta chain (EC 4.1.1.41)): 1 of 7 genomes (TGAM_2029)
